Organism: Homo sapiens

Regulation collected from pathway and interaction resources:
Signalling regulators without a cited paper, each acts on [this complex]: L1CAM [CellPhoneDB]

Intercellular roles and location: adhesion, cell adhesion, intracellular, ligand, plasma membrane, receptor, transmembrane

Target: EZR+L1CAM
Identifier: complex of P15311_P32004